Gyrocarpine
KEGG compound C09458

Properties
* Formula: C37H40N2O6
* Exact mass: 608.2886
* Mol weight: 608.72

Classification
* Phytochemical compounds > Alkaloids > Alkaloids derived from tyrosine > Isoquinoline alkaloids

Cross-references
* CAS: 102487-16-1
* PubChem: 11649
* KNApSAcK: C00001863
* NIKKAJI: J955.808J
